Organism: Homo sapiens
Source: OmniPath curated transcription factor targets

Targets, with the resources that list them (2):
- ACVR1B (activin A receptor type 1B): KEGG
- TGFBR1 (transforming growth factor beta receptor 1): KEGG

Transcription factor: APELA (apelin receptor early endogenous ligand)
